mmd (ZFIN:ZDB-GENE-051120-39)
GO-CAM causal activity model. Organism: Danio rerio.

Annotated activities:
- mmd acts causally upstream of or within heart morphogenesis [mutant phenotype: PMID 22814753]
- mmd acts causally upstream of or within regulation of Ras protein signal transduction [mutant phenotype: PMID 22814753]
- mmd acts causally upstream of or within atrioventricular canal development [mutant phenotype: PMID 22814753]
- mmd has no recorded molecular function [no data found: GO_REF:0000015]
- mmd acts causally upstream of or within endocardial cushion formation [mutant phenotype: PMID 22814753]